Mycoplasma genitalium G37: enzymatic reactions outside pathways, EC 5.4

Source: MgenCyc

Reactions:
- UMP [c] => pseudouridine monophoshate [c] (EC 5.4.99.12; MG471_MODIFICATION_002)
   enzyme: tRNA pseudouridine synthase A, encoded by tRNA pseudouridine synthase A (MG_182); located in c
- UMP [c] => pseudouridine monophoshate [c] (EC 5.4.99.12; MG483_MODIFICATION_001)
   enzyme: tRNA pseudouridine synthase A, encoded by tRNA pseudouridine synthase A (MG_182); located in c
- UMP [c] => pseudouridine monophoshate [c] (EC 5.4.99.12; MG486_MODIFICATION_003)
   enzyme: tRNA pseudouridine synthase A, encoded by tRNA pseudouridine synthase A (MG_182); located in c
- UMP [c] => pseudouridine monophoshate [c] (EC 5.4.99.12; MG488_MODIFICATION_002)
   enzyme: tRNA pseudouridine synthase A, encoded by tRNA pseudouridine synthase A (MG_182); located in c
- UMP [c] => pseudouridine monophoshate [c] (EC 5.4.99.12; MG495_MODIFICATION_001)
   enzyme: tRNA pseudouridine synthase A, encoded by tRNA pseudouridine synthase A (MG_182); located in c
- UMP [c] => pseudouridine monophoshate [c] (EC 5.4.99.12; MG500_MODIFICATION_001)
   enzyme: tRNA pseudouridine synthase A, encoded by tRNA pseudouridine synthase A (MG_182); located in c
- UMP [c] => pseudouridine monophoshate [c] (EC 5.4.99.12; MG501_MODIFICATION_004)
   enzyme: tRNA pseudouridine synthase A, encoded by tRNA pseudouridine synthase A (MG_182); located in c
- UMP [c] => pseudouridine monophoshate [c] (EC 5.4.99.12; MG502_MODIFICATION_003)
   enzyme: tRNA pseudouridine synthase A, encoded by tRNA pseudouridine synthase A (MG_182); located in c
- UMP [c] => pseudouridine monophoshate [c] (EC 5.4.99.12; MG503_MODIFICATION_001)
   enzyme: tRNA pseudouridine synthase A, encoded by tRNA pseudouridine synthase A (MG_182); located in c
- UMP [c] => pseudouridine monophoshate [c] (EC 5.4.99.12; MG504_MODIFICATION_002)
   enzyme: tRNA pseudouridine synthase A, encoded by tRNA pseudouridine synthase A (MG_182); located in c
- UMP [c] => pseudouridine monophoshate [c] (EC 5.4.99.12; MG508_MODIFICATION_002)
   enzyme: tRNA pseudouridine synthase A, encoded by tRNA pseudouridine synthase A (MG_182); located in c
- UMP [c] => pseudouridine monophoshate [c] (EC 5.4.99.12; MG509_MODIFICATION_002)
   enzyme: tRNA pseudouridine synthase A, encoded by tRNA pseudouridine synthase A (MG_182); located in c
- UMP [c] => pseudouridine monophoshate [c] (EC 5.4.99.12; MG510_MODIFICATION_002)
   enzyme: tRNA pseudouridine synthase A, encoded by tRNA pseudouridine synthase A (MG_182); located in c
- UMP [c] => pseudouridine monophoshate [c] (EC 5.4.99.12; MG512_MODIFICATION_002)
   enzyme: tRNA pseudouridine synthase A, encoded by tRNA pseudouridine synthase A (MG_182); located in c
- UMP [c] => pseudouridine monophoshate [c] (EC 5.4.99.12; MG518_MODIFICATION_001)
   enzyme: tRNA pseudouridine synthase A, encoded by tRNA pseudouridine synthase A (MG_182); located in c
- UMP [c] => pseudouridine monophoshate [c] (EC 5.4.99.12; MGrrnA23S_MODIFICATION_002)
   enzyme: 23S rRNA pseudouridine synthase A, encoded by 23S rRNA pseudouridine synthase; U1911, U1915, U1917 (MG_370); located in c
- UMP [c] => pseudouridine monophoshate [c] (EC 5.4.99.12; MGrrnA23S_MODIFICATION_003)
   enzyme: 23S rRNA pseudouridine synthase A, encoded by 23S rRNA pseudouridine synthase; U1911, U1915, U1917 (MG_370); located in c
- UMP [c] => pseudouridine monophoshate [c] (EC 5.4.99.12; MGrrnA23S_MODIFICATION_005)
   enzyme: 23S rRNA pseudouridine synthase A, encoded by 23S rRNA pseudouridine synthase; U955, U2504, U2580 (MG_209); located in c
- UMP [c] => pseudouridine monophoshate [c] (EC 5.4.99.12; MGrrnA23S_MODIFICATION_007)
   enzyme: 23S rRNA pseudouridine synthase A, encoded by 23S rRNA pseudouridine synthase; U955, U2504, U2580 (MG_209); located in c
